Phlorisobutyrophenone (cpd13057) in ModelSEED biochemistry

formula C10H12O4, charge 0, mass 0.0; SMILES CC(C)C(=O)c1c(O)cc(O)cc1O; InChIKey BNEBXEZRBLYBCZ-UHFFFAOYSA-N

Synonyms: 1-isobutanoyl-2,4,6-trihydroxybenzene; 1-isobutyryl-2,4,6-trihydroxybenzene; 2-Methyl-1-(2,4,6-trihydroxyphenyl)-1-propanone; 2-isobutanoylphloroglucinol; 2-methyl-1-(2,4,6-trihydroxyphenyl)-1-propanone; 2-methyl-1-(2,4,6-trihydroxyphenyl)propan-1-one; phlorisobutanophenone

KEGG C07351; MetaCyc CPD-7104; ChEBI 133419

Formed in:
- 3 H+ + 3 Malonyl-CoA + Isobutyryl-CoA => 4 CoA + 3 CO2 + Phlorisobutyrophenone (rxn24454, EC 2.3.1.156)
Consumed in:
- DMAPP + Phlorisobutyrophenone => PPi + 4-prenylphlorisobutyrophenone (rxn24459, EC 2.5.1.-)